Relations of Homo sapiens PKHD1 in Comparative Toxicogenomics Database, through Pathway Commons
Pathway Commons computed the links between genes from records about chemicals. Many just mean that two genes share a chemical or a treatment in the cited papers.

PKHD1 has its expression controlled by PPARA [PMID 19710929].
PKHD1 has its state changed by CXCL8 [PMID 25435355, 28238931]; HSPA1A [PMID 25435355, 31730894].
PKHD1 is affected by 4,4'-sulfonyldiphenol [PMID 31601247]; CGP 52608 [PMID 28238834]; N-Nitrosopyrrolidine [PMID 32234424]; O-methyleugenol [PMID 32234424]; aflatoxin B1 [PMID 19770486, 32234424]; benzo[a]pyrene [PMID 19770486, 21715664, 25435355, 27901495, 32234424]; bisphenol A [PMID 31601247]; cadmium atom [PMID 35301059]; cyclosporin A [PMID 27989131]; fulvestrant [PMID 31601247]; hydroquinone O-beta-D-glucopyranoside [PMID 17103032]; methotrexate [PMID 24449571]; pirinixic acid [PMID 19710929]; sodium arsenite [PMID 28589171, 34032870]; theophylline [PMID 18951874]; valproic acid [PMID 25979313]; zoledronic acid [PMID 24714768].
PKHD1 is in a complex with RORA.